One subsystem of iECP_1309, a genome-scale metabolic model of Escherichia coli 536: 1 reaction and 1 gene.

1. Pseudouridylate synthase
   2 H+ + Alpha-D-Ribose 5-phosphate + Uracil -> H2O + Pseudouridine 5 phosphate C9H11N2O9P  (cytosol)
   Genes: ECP_2597
   MetaNetX MNXR103310

Subsystem: Translation